Possible Homo sapiens genes, matched automatically to the figure's text: CTLA4, CD80, CD28, CD4, GRB2, LAT, LAG3, ICOS, PTEN, YY1, TIGIT, CD226, FOXP3, IFNG, SMAD7, SMAD2, MAF, IL27, PRDM1, STAT3, NFIL3, IL2, STAT4
Possible Mus musculus genes, matched automatically to the figure's text: Ctla4, Cd80, Cd28, Cd4, Grb2, Lat, Lag3, Icosl, Icos, Pten, Yy1, Tigit, Cd226, Foxp3, Ifng, Smad7, Smad2, Maf, Il27, Prdm1, Stat3, Nfil3, Il2, Stat4

Caption: Influence network of TCR signalling. The antigen recognition by TCR leads to the formation and activation of LAT (linker of activated T cells) protein complexes, including, among other proteins, VAV and phospholipase C gamma (PLCG). LCK/FYN (p56lck/p59fyn) kinases also participate in this process via phosphorylations of key molecules of TCR complexes. This LAT-signalosome initiates several downstream signalling pathways such as Ca2+/nuclear factor of activated T-cells (NFAT), mitogen-activated protein kinases (MAPKs) (p38, c-Jun N-terminal kinase (JNK), and extracellular-signal-regulated kinase (ERK), and nuclear factor kappa-light-chain-enhancer of activated B cells (NFĸB) []. These pathways acting together induce the expression of interleukin-2 (IL2), which is a key regulator of T cell proliferation and clonal expansion. Another signalling pathway needed for a complete T cell activation is the phosphoinositide 3-kinase (PI3K)/AKT pathway, which reinforces the survival of activated T cells. Ligands for inhibiting and activating checkpoints as well as cytokines modulate the activity of the TCR signalling network on different levels. Key players of TCR signalling (white nodes) with activating (red nodes), inhibiting (green) checkpoints, and interactions with cytokines (pink nodes) are recapitulated into an influence network: nodes (ellipses) represent ligands (dark grey), proteins, genes or pathways, and edges account for positive (in green) or negative (in red) influence of one entity onto the others; square nodes show pathways (light grey) or phenotypes (dark grey).
Paper: Modelling of Immune Checkpoint Network Explains Synergistic Effects of Combined Immune Checkpoint Inhibitor Therapy and the Impact of Cytokines in Patient Response. Maria Kondratova, et al. Cancers (Basel). 2020 Dec;12(12):3600. PMC7761568, F2
Pathway figure: Influence network of TCR signalling
